Disease: Hyperargininemia
KEGG disease H00186
Category: Inherited metabolic disorder

Hyperargininemia is an autosomal recessive disorder caused by a defect in the arginase I enzyme resulting in high plasma arginine and ammonia levels, that develops encephalopathy.

Genes
- ARG1 (arginase 1)

Pathways
- Arginine biosynthesis (hsa00220)

Networks
- Urea cycle (nt06010)
- Efferocytosis (nt06535)

Drugs
- Pegzilarginase

Parent group
- Primary hyperammonemia (Urea cycle disorders)

Classification
- Human diseases in ICD-11 classification > 05 Endocrine, nutritional or metabolic diseases > Metabolic disorders > Inborn errors of metabolism > 5C50  Inborn errors of amino acid or other organic acid metabolism
- Pathway-based classification of diseases > Amino acid metabolism > nt06010  Urea cycle
- Pathway-based classification of diseases > Cellular processes > nt06535  Efferocytosis

Cross-references
- ICD-11: 5C50.A2
- MeSH: D020162
- OMIM: 207800

References
- Scaglia F and Lee B. Clinical, biochemical, and molecular spectrum of hyperargininemia due to arginase I deficiency. Am J Med Genet C Semin Med Genet 142C:113-20 (2006) doi:10.1002/ajmg.c.30091
- Crombez EA and Cederbaum SD. Hyperargininemia due to liver arginase deficiency. Mol Genet Metab 84:243-51 (2005) doi:10.1016/j.ymgme.2004.11.004
